# AMIGO1
Organism: Homo sapiens
Protein name: Amphoterin-induced protein 1

Receptors in cell-cell communication lists:
GPR183 (G protein-coupled receptor 183): listed by NicheNet v1; predicted
PTPRK (Receptor-type tyrosine-protein phosphatase kappa): listed by NicheNet v1; predicted